EC 1.5.99.12: cytokinin dehydrogenase (BRENDA) (part 3 of 4)

Smehilova, M.; Galuszka, P.; Bilyeu, K.D.; Jaworek, P.; Kowalska, M.; Sebela, M.; Sedlarova, M.; English, J.T.; Frebort, I. Subcellular localization and biochemical comparison of cytosolic and secreted cytokinin dehydrogenase enzymes from maize (2009), J. Exp. Bot., 60, 2701-2712.
Organisms: Zea mays
Protein: CKX10 (B6V8F7), CKX1 (Q9T0N8) (CKX10 (B6V8F7): cv. Cellux 225; CKX1 (Q9T0N8): cv. Cellux 225)
Substrates and products: cis-zeatin + oxidized 2,6-dichlorophenolindophenol -> ?; N6-isopentenyladenine + oxidized 2,6-dichlorophenolindophenol -> adenine + 3-methylbut-2-enol + reduced 2,6-dichlorophenolindophenol; N6-isopentenyladenine 9-beta-D-glucoside + oxidized 2,6-dichlorophenolindophenol -> adenine 9-beta-D-glucoside + 3-methylbut-2-enol + reduced 2,6-dichlorophenolindophenol; N6-isopentenyladenosine + oxidized 2,6-dichlorophenolindophenol -> adenosine + 3-methylbut-2-enol + reduced 2,6-dichlorophenolindophenol; O-beta-D-glucosyl-trans-zeatin + oxidized 2,6-dichlorophenolindophenol -> ?; trans-zeatin + oxidized 2,6-dichlorophenolindophenol -> ?
Cofactors: flavin
Localisation: apoplast; cytosol
Source tissue: corn silk; embryo; plant pedicel; tassel
Post-translational modification: glycoprotein
Names used: cytokinin dehydrogenase CKX1; cytokinin dehydrogenase CKX10

Wang, Y.; Luo, J.P.; Wei, Z.J.; Zhang, J.C. Molecular cloning and expression analysis of a cytokinin oxidase (DhCKX) gene in Dendrobium huoshanense (2008), Mol. Biol. Rep., 36, 1331-1338.
Organisms: Dendrobium huoshanense
Protein: A2TLJ3
Natural substrates and products: irreversible oxidative cleavage of the N6-side chain of cytokinins, products are adenine and side-chain derived aldehyde; N6-isopentenyladenine + electron acceptor => adenine + 3-methyl-2-butenal + reduced electron acceptor; zeatin + electron acceptor => 4-hydroxy-3-methylbut-2-enal + adenine + reduced electron acceptor
Cofactors: FAD
Activators (+): expression of the DhCKX gene is induced in roots, shoot apices and leaves, but not in stems, after treatment with 0.02 mM 6-benzylamino-purine
Source tissue: leaf (low level); not detectable in stem; root (high level); shoot (high level in shoot apices)
Subunits: x * 60383, calculated from the deduced amino acid sequence
Molecular weight: 60383 Da (x * 60383, calculated from the deduced amino acid sequence)
pI: 6.6 (calculated from the deduced amino acid sequence)
Names used: CKX; DhCKX

Ananieva, K.; Ananiev, E.D.; Doncheva, S.; Georgieva, K.; Tzvetkova, N.; Kaminek, M.; Motyka, V.; Dobrev, P.; Gajdosova, S.; Malbeck, J. Senescence progression in a single darkened cotyledon depends on the light status of the other cotyledon in Cucurbita pepo (zucchini) seedlings: potential involvement of cytokinins and cytokinin oxidase/dehydrogenase activity (2008), Physiol. Plant., 134, 609-623.
Organisms: Cucurbita pepo
Protein: cv. Cocozelle
Substrates and products: cis-zeatin + oxidized 2,6-dichlorophenolindophenol -> ?; N6-isopentenyladenine + oxidized 2,6-dichlorophenolindophenol -> adenine + 3-methylbut-2-enol + reduced 2,6-dichlorophenolindophenol; trans-zeatin + oxidized 2,6-dichlorophenolindophenol -> ?
Source tissue: cotyledon
Purification: partially
Names used: cytokinin oxidase/dehydrogenase

Kopecny, D.; Briozzo, P.; Popelkova, H.; Sebela, M.; Koncitikova, R.; Spichal, L.; Nisler, J.; Madzak, C.; Frebort, I.; Laloue, M.; Houba-Herin, N. Phenyl- and benzylurea cytokinins as competitive inhibitors of cytokinin oxidase/dehydrogenase: a structural study (2010), Biochimie, 92, 1052-1062.
Organisms: Zea mays
Protein: CKX1 (Q9T0N8)
Natural substrates and products: N6-(2-isopentenyl)adenine + FAD + H2O => adenine + 3-methylbut-2-enal + FADH2; zeatin + FAD + H2O => adenine + 4-hydroxy-3-methylbut-2-enal + FADH2
Substrates and products: N6-(2-isopentenyl)adenine + 2,6-dichlorophenolindophenol + H2O -> adenine + 3-methylbut-2-enal + reduced 2,6-dichlorophenolindophenol
Cofactors: FAD
Inhibitors (-): (2,6-dichloro-pyridin-4-yl)-carbamic acid benzyl ester; (2-chloro-pyridin-4-yl)-carbamic acid 4-chloro-phenyl ester; 1-(2-chloro-1-oxidopyridin-4-yl)-3-phenylurea; 1-imidazo[1,2-a]pyridin-7-yl-3-phenylurea; N-(1,2,3-thidiazol-5-yl)-N'-phenylurea; N-(2,6-dichloro-pyridin-4-yl)-N'-benzylurea; N-(2,6-dichloro-pyridin-4-yl)-N'-phenoxyurea; N-(2,6-dichloro-pyridin-4-yl)-N'-phenylurea; N-(2,6-dichloropyridin-4-yl)-N'-benzyl-N'-methylurea; N-(2-amino-6-chloro-pyridin-4-yl)-N'-benzylurea; N-(2-amino-6-chloro-pyridin-4-yl)-N'-phenylurea (one of the most potent inhibitors of CKO); N-(2-amino-pyridin-4-yl)-N'-phenylurea (one of the most potent inhibitors of CKO); N-(2-chloro-6-methoxy-pyridin-4-yl)-N'-benzylurea; N-(2-chloro-pyridin-4-yl)-N'-benzylurea; N-(2-chloro-pyridin-4-yl)-N'-phenylurea (the compound binds in a planar conformation and competes for the same binding site with natural substrates)
IC50: 0.00004 mM for N-(2-amino-pyridin-4-yl)-N'-phenylurea (mutant enzyme L492A, pH and temperature not specified in the publication); 0.00004 mM for N-(2-amino-6-chloro-pyridin-4-yl)-N'-phenylurea (mutant enzyme L492A, pH and temperature not specified in the publication); 0.00008 mM for N-(2,6-dichloro-pyridin-4-yl)-N'-phenylurea (mutant enzyme L492A, pH and temperature not specified in the publication); 0.0001 mM for 1-imidazo[1,2-a]pyridin-7-yl-3-phenylurea (mutant enzyme L492A, pH and temperature not specified in the publication); 0.0002 mM for (2-chloro-pyridin-4-yl)-carbamic acid 4-chloro-phenyl ester (mutant enzyme L492A, pH and temperature not specified in the publication); 0.0004 mM for 1-imidazo[1,2-a]pyridin-7-yl-3-phenylurea (mutant enzyme E381A, pH and temperature not specified in the publication); 0.0004 mM for N-(2,6-dichloro-pyridin-4-yl)-N'-phenylurea (mutant enzyme E381A, pH and temperature not specified in the publication); 0.0005 mM for N-(2,6-dichloro-pyridin-4-yl)-N'-phenylurea (mutant enzyme E381S, pH and temperature not specified in the publication); 0.0006 mM for N-(2-amino-6-chloro-pyridin-4-yl)-N'-phenylurea (mutant enzyme E381A, pH and temperature not specified in the publication); 0.0007 mM for N-(2-amino-6-chloro-pyridin-4-yl)-N'-phenylurea (mutant enzyme E381S, pH and temperature not specified in the publication); 0.001 mM for 1-imidazo[1,2-a]pyridin-7-yl-3-phenylurea (mutant enzyme E381S, pH and temperature not specified in the publication); 0.0011 mM for N-(2,6-dichloropyridin-4-yl)-N'-benzyl-N'-methylurea (mutant enzyme E381A, pH and temperature not specified in the publication); 0.0015 mM for N-(2-chloro-pyridin-4-yl)-N'-benzylurea (mutant enzyme L492A, pH and temperature not specified in the publication); 0.0015 mM for N-(2,6-dichloropyridin-4-yl)-N'-benzyl-N'-methylurea (mutant enzyme L492A, pH and temperature not specified in the publication); 0.0018 mM for N-(2-amino-6-chloro-pyridin-4-yl)-N'-phenylurea (wild type enzyme, pH and temperature not specified in the publication); 0.002 mM for N-(2,6-dichloropyridin-4-yl)-N'-benzyl-N'-methylurea (mutant enzyme E381S, pH and temperature not specified in the publication); 0.002 mM for N-(2,6-dichloro-pyridin-4-yl)-N'-benzylurea (mutant enzyme L492A, pH and temperature not specified in the publication); 0.002 mM for N-(2-amino-pyridin-4-yl)-N'-phenylurea (wild type enzyme, pH and temperature not specified in the publication); 0.002 mM for N-(2,6-dichloropyridin-4-yl)-N'-benzyl-N'-methylurea (wild type enzyme, pH and temperature not specified in the publication); 0.003 mM for N-(2-chloro-pyridin-4-yl)-N'-benzylurea (mutant enzyme E381A, pH and temperature not specified in the publication); 0.003 mM for N-(2,6-dichloro-pyridin-4-yl)-N'-benzylurea (mutant enzyme E381A, pH and temperature not specified in the publication); 0.004 mM for (2,6-dichloro-pyridin-4-yl)-carbamic acid benzyl ester (mutant enzyme E381A, pH and temperature not specified in the publication); 0.004 mM for N-(2-chloro-pyridin-4-yl)-N'-benzylurea (mutant enzyme E381S, pH and temperature not specified in the publication); 0.004 mM for N-(2,6-dichloro-pyridin-4-yl)-N'-benzylurea (mutant enzyme E381S, pH and temperature not specified in the publication); 0.0045 mM for N-(2,6-dichloro-pyridin-4-yl)-N'-phenylurea (wild type enzyme, pH and temperature not specified in the publication); 0.005 mM for N-(2,6-dichloro-pyridin-4-yl)-N'-phenoxyurea (mutant enzyme E381A, pH and temperature not specified in the publication); 0.005 mM for N-(1,2,3-thidiazol-5-yl)-N'-phenylurea (mutant enzyme L492A, pH and temperature not specified in the publication); 0.005 mM for 1-(2-chloro-1-oxidopyridin-4-yl)-3-phenylurea (mutant enzyme L492A, pH and temperature not specified in the publication); 0.005 mM for N-(2,6-dichloro-pyridin-4-yl)-N'-phenoxyurea (mutant enzyme L492A, pH and temperature not specified in the publication); 0.006 mM for (2-chloro-pyridin-4-yl)-carbamic acid 4-chloro-phenyl ester (mutant enzyme E381A, pH and temperature not specified in the publication)
IC50: 0.006 mM for (2-chloro-pyridin-4-yl)-carbamic acid 4-chloro-phenyl ester (mutant enzyme E381S, pH and temperature not specified in the publication); 0.006 mM for N-(2-amino-6-chloro-pyridin-4-yl)-N'-benzylurea (mutant enzyme L492A, pH and temperature not specified in the publication); 0.006 mM for N-(2-chloro-6-methoxy-pyridin-4-yl)-N'-benzylurea (mutant enzyme L492A, pH and temperature not specified in the publication); 0.006 mM for 1-imidazo[1,2-a]pyridin-7-yl-3-phenylurea (wild type enzyme, pH and temperature not specified in the publication); 0.007 mM for (2,6-dichloro-pyridin-4-yl)-carbamic acid benzyl ester (mutant enzyme E381S, pH and temperature not specified in the publication); 0.007 mM for (2,6-dichloro-pyridin-4-yl)-carbamic acid benzyl ester (mutant enzyme L492A, pH and temperature not specified in the publication); 0.008 mM for N-(2,6-dichloro-pyridin-4-yl)-N'-phenoxyurea (mutant enzyme E381S, pH and temperature not specified in the publication); 0.009 mM for N-(2,6-dichloro-pyridin-4-yl)-N'-benzylurea (wild type enzyme, pH and temperature not specified in the publication); 0.009 mM for (2,6-dichloro-pyridin-4-yl)-carbamic acid benzyl ester (wild type enzyme, pH and temperature not specified in the publication); 0.015 mM for N-(1,2,3-thidiazol-5-yl)-N'-phenylurea (mutant enzyme E381A, pH and temperature not specified in the publication); 0.015 mM for 1-(2-chloro-1-oxidopyridin-4-yl)-3-phenylurea (mutant enzyme E381A, pH and temperature not specified in the publication); 0.015 mM for N-(2-chloro-6-methoxy-pyridin-4-yl)-N'-benzylurea (mutant enzyme E381A, pH and temperature not specified in the publication); 0.017 mM for N-(1,2,3-thidiazol-5-yl)-N'-phenylurea (mutant enzyme E381S, pH and temperature not specified in the publication); 0.017 mM for 1-(2-chloro-1-oxidopyridin-4-yl)-3-phenylurea (mutant enzyme E381S, pH and temperature not specified in the publication); 0.018 mM for N-(2-chloro-pyridin-4-yl)-N'-benzylurea (wild type enzyme, pH and temperature not specified in the publication); 0.02 mM for N-(2-chloro-6-methoxy-pyridin-4-yl)-N'-benzylurea (mutant enzyme E381S, pH and temperature not specified in the publication); 0.02 mM for N-(2,6-dichloro-pyridin-4-yl)-N'-phenoxyurea (wild type enzyme, pH and temperature not specified in the publication); 0.022 mM for N-(2-amino-6-chloro-pyridin-4-yl)-N'-benzylurea (wild type enzyme, pH and temperature not specified in the publication); 0.022 mM for N-(2-chloro-6-methoxy-pyridin-4-yl)-N'-benzylurea (wild type enzyme, pH and temperature not specified in the publication); 0.024 mM for N-(2-amino-6-chloro-pyridin-4-yl)-N'-benzylurea (mutant enzyme E381A, pH and temperature not specified in the publication); 0.032 mM for N-(2-amino-pyridin-4-yl)-N'-phenylurea (mutant enzyme E381A, pH and temperature not specified in the publication); 0.032 mM for N-(2-amino-6-chloro-pyridin-4-yl)-N'-benzylurea (mutant enzyme E381S, pH and temperature not specified in the publication); 0.035 mM for N-(2-amino-pyridin-4-yl)-N'-phenylurea (mutant enzyme E381S, pH and temperature not specified in the publication); 0.035 mM for N-(2-chloro-pyridin-4-yl)-N'-phenylurea (mutant enzyme L492A, pH and temperature not specified in the publication); 0.039 mM for (2-chloro-pyridin-4-yl)-carbamic acid 4-chloro-phenyl ester (wild type enzyme, pH and temperature not specified in the publication); 0.042 mM for N-(2-chloro-pyridin-4-yl)-N'-phenylurea (wild type enzyme, pH and temperature not specified in the publication); 0.045 mM for N-(2-chloro-pyridin-4-yl)-N'-phenylurea (mutant enzyme E381A, pH and temperature not specified in the publication); 0.05 mM for N-(1,2,3-thidiazol-5-yl)-N'-phenylurea (wild type enzyme, pH and temperature not specified in the publication); 0.055 mM for N-(2-chloro-pyridin-4-yl)-N'-phenylurea (mutant enzyme E381S, pH and temperature not specified in the publication); 0.13 mM for 1-(2-chloro-1-oxidopyridin-4-yl)-3-phenylurea (wild type enzyme, pH and temperature not specified in the publication)
KM: 0.0011 mM for N6-(2-isopentenyl)adenine (wild type enzyme, pH and temperature not specified in the publication); 0.003 mM for N6-(2-isopentenyl)adenine (mutant enzyme E381A, pH and temperature not specified in the publication); 0.0032 mM for N6-(2-isopentenyl)adenine (mutant enzyme E381S, pH and temperature not specified in the publication)
Function: physiological function (cytokinin oxidase/dehydrogenase irreversibly degrades the plant hormones cytokinins and thereby participates in their homeostasis)
Variants: E381A (the mutation mimics the active site composition of naturally occurring isozymes CKO4/6 and CKO2/3); E381S (the mutation mimics the active site composition of naturally occurring isozymes CKO4/6 and CKO2/3); L492A (the mutant retains an unchanged pattern of selectivity to variously substituted ureas but it is much more susceptible to the inhibition by phenylureas as IC50 values are 10-50times lower than those for wild type enzyme)
Crystal structure: wild type and L492A mutant enzymes, hanging drop vapor diffusion method
Cloning: expressed in Yarrowia lipolytica
Names used: CKO1; cytokinin oxidase/dehydrogenase

Zalewski, W.; Galuszka, P.; Gasparis, S.; Orczyk, W.; Nadolska-Orczyk, A. Silencing of the HvCKX1 gene decreases the cytokinin oxidase/dehydrogenase level in barley and leads to higher plant productivity (2010), J. Exp. Bot., 61, 1839-1851.
Organisms: Hordeum vulgare, Triticum aestivum
Protein: Q94KI4 (cultivars Golden Promise, Scarlett, Torka, and Kontesa) [Hordeum vulgare]; cultivar Wanad [Triticum aestivum]
Substrates and products: N6-(2-isopentenyl)adenine + 2,6-dichlorophenolindophenol + H2O -> adenine + 3-methylbut-2-enal + reduced 2,6-dichlorophenolindophenol [Triticum aestivum, Hordeum vulgare]
Function: malfunction (silencing of the CKX1 gene decreases the cytokinin oxidase/dehydrogenase level in barley and leads to higher plant productivity (number of seeds per plant) and root weight) [Triticum aestivum, Hordeum vulgare]
Expression: up-regulated (highest levels of the CKX1 transcript are detected in spikes 0 days, 7 days, and 14 days after pollination and in the seedling roots) [Triticum aestivum, Hordeum vulgare]
Source tissue: root [Triticum aestivum, Hordeum vulgare]; seedling [Triticum aestivum, Hordeum vulgare]
Cloning: expressed in Escherichia coli strain DH5alpha [Triticum aestivum, Hordeum vulgare]
Names used: CKX1 [Triticum aestivum, Hordeum vulgare]; cytokinin oxidase/dehydrogenase [Triticum aestivum, Hordeum vulgare]

Schlueter, T.; Leide, J.; Conrad, K. Light promotes an increase of cytokinin oxidase/dehydrogenase activity during senescence of barley leaf segments (2011), J. Plant Physiol., 168, 694-698.
Organisms: Hordeum vulgare, Phragmites australis, Zea mays
Protein: cultivar Alexis [Hordeum vulgare]
Substrates and products: N6-(2-isopentenyl)adenine + CuCl2 + H2O -> adenine + 3-methylbut-2-enal + ? [Hordeum vulgare, Zea mays, Phragmites australis]
Expression: up-regulated (light promotes an 8fold increase of cytokinin oxidase/dehydrogenase activity within the first 4 days of incubation under a light/dark regime of 18 h white light and 6 h darkness. The CKX activity reaches a high maximum when the plants have an age of 36 d) [Hordeum vulgare]; up-regulated (light promotes an increase of cytokinin oxidase/dehydrogenase activity within the first 4 days of incubation under a light/dark regime of 18 h white light and 6 h darkness) [Zea mays, Phragmites australis]
Source tissue: leaf [Hordeum vulgare, Zea mays, Phragmites australis]; seedling [Hordeum vulgare, Zea mays, Phragmites australis]
Purification: ammonium sulfate precipitation [Hordeum vulgare, Zea mays, Phragmites australis]
Names used: CKX [Hordeum vulgare, Zea mays, Phragmites australis]; cytokinin oxidase/dehydrogenase [Hordeum vulgare, Zea mays, Phragmites australis]

Frebortova, J.; Novak, O.; Frebort, I.; Jorda, R. Degradation of cytokinins by maize cytokinin dehydrogenase is mediated by free radicals generated by enzymatic oxidation of natural benzoxazinones (2010), Plant J., 61, 467-481.
Organisms: Zea mays
Protein: variety Cellux 225
Substrates and products: laccase and peroxidase catalyze oxidative cleavage of hydroxamic acid 2,4-dihydroxy-7-methoxy-1,4-benzoxazin-one (DIMBOA) to 4-nitrosoresorcinol-1-monomethyl ether (coniferron) which serves as a weak electron acceptor of CKX1. The oxidation of DIMBOA and coniferron generates transitional free radicals that are used by CKX1 as effective electron acceptors. hydroxamic acid 2,4-dihydroxy-7-methoxy-1,4-benzoxazin-glucoside is not active as an electron acceptor for isozyme CKX1; N6-(2-isopentenyl)adenine + 2,2'-azino-bis-(3-ethylbenzothiazoline-6-sulfonic acid) radical + H2O -> adenine + 3-methylbut-2-enal + ?; N6-(2-isopentenyl)adenine + 2,3-dimethoxy-5-methyl-1,4-benzoquinone + H2O -> adenine + 3-methylbut-2-enal + 2,3-dimethoxy-5-methyl-1,4-benzoquinol (4-nitrosoresorcinol-1-monomethyl ether serves as a weak electron acceptor of CKX); N6-(2-isopentenyl)adenine + 4-nitrosoresorcinol-1-monomethyl ether + H2O -> adenine + 3-methylbut-2-enal + reduced 4-nitrosoresorcinol-1-monomethyl ether (4-nitrosoresorcinol-1-monomethyl ether serves as a weak electron acceptor of CKX); N6-(2-isopentenyl)adenine + hydroxamic acid 2,4-dihydroxy-7-methoxy-1,4-benzoxazin-one + H2O -> adenine + 3-methylbut-2-enal + reduced hydroxamic acid 2,4-dihydroxy-7-methoxy-1,4-benzoxazin-one (CKX1 is able to use hydroxamic acid 2,4-dihydroxy-7-methoxy-1,4-benzoxazin-one as a poor electron acceptor at neutral pH levels, but not in acidic pH levels)
Activators (+): hydroxamic acid 2,4-dihydroxy-7-methoxy-1,4-benzoxazin-one
KM: 0.0041 mM for 4-nitrosoresorcinol-1-monomethyl ether (pH 5.0, in the presence of peroxidase, temperature not specified in the publication); 0.0062 mM for 4-nitrosoresorcinol-1-monomethyl ether (pH 5.0, in the presence of laccase, temperature not specified in the publication); 0.0089 mM for hydroxamic acid 2,4-dihydroxy-7-methoxy-1,4-benzoxazin-one (pH 5.0, in the presence of peroxidase, temperature not specified in the publication); 0.0109 mM for hydroxamic acid 2,4-dihydroxy-7-methoxy-1,4-benzoxazin-one (pH 5.0, in the presence of laccase, temperature not specified in the publication); 0.0113 mM for 4-nitrosoresorcinol-1-monomethyl ether (pH 7.0, in the presence of peroxidase, temperature not specified in the publication); 0.0345 mM for hydroxamic acid 2,4-dihydroxy-7-methoxy-1,4-benzoxazin-one (pH 7.0, in the presence of laccase, temperature not specified in the publication); 0.067 mM for 2,2'-azino-bis-(3-ethylbenzothiazoline-6-sulfonic acid) radical (pH 5.0, temperature not specified in the publication); 0.113 mM for hydroxamic acid 2,4-dihydroxy-7-methoxy-1,4-benzoxazin-one (pH 7.0, in the presence of peroxidase, temperature not specified in the publication); 0.192 mM for 4-nitrosoresorcinol-1-monomethyl ether (pH 5.0, temperature not specified in the publication); 0.25 mM for hydroxamic acid 2,4-dihydroxy-7-methoxy-1,4-benzoxazin-one (Km above 0.25 mM, pH 7.0, temperature not specified in the publication)
Names used: CKX1; cytokinin dehydrogenase

Saravanakumar, A.; Aslam, A.; Shajahan, A. Histochemical localization of cytokinin oxidase/dehydrogenase during the developmental stages of Withania somnifera (L.) Dunal (2011), Afr. J. Biotechnol., 10, 8800-8804.
Organisms: Withania somnifera
Function: physiological function (cytokinins are plant growth regulators playing crucial role in almost all the developmental processes. Oxidative breakdown of cytokinins by cytokinin oxidase is an important process by which plant tissues control the levels and distribution of cytokinins)
Localisation: cell wall (of guard cells)
Source tissue: flower bud (the vascular tissue and medullary region of sepals and petals show slight activity of CKX); guard cell; inflorescence (floral whorls, not in calyx and corolla); the enzyme activity is not detected in the epidermal layers of leaf, stem and root, but the epidermal outgrowth and the leaf trichome show prominent CKX activity; root hair; seedling; trichome (in the stalk of the leaf branched glandular trichomes, the CKX activity is restricted to the stalk region only, and is not present in the secretory head)
Names used: CKX

Avalbaev, A.M.; Somov, K.A.; Yuldashev, R.A.; Shakirova, F.M. Cytokinin oxidase is key enzyme of cytokinin degradation (2012), Biochemistry (Moscow), 77, 1354-1361.
Organisms: Arabidopsis thaliana, Hordeum vulgare, Nicotiana tabacum, Physcomitrium patens, Populus sp., Selaginella moellendorffii, Oryza sativa, Zea mays
Protein: isozymes AtCKX1, AtCKX4, and AtCKX7 [Arabidopsis thaliana]; gene and isozyme HvCKX1 [Hordeum vulgare]; isozymes OsCKX1, OsCKX4, and OsCKX11 [Oryza sativa]; isoyzmes ZmCKX1, ZmCKX2, and ZmCKX10 [Zea mays]
Natural substrates and products: cis-zeatin + acceptor + H2O -> ? [Zea mays]; N6-dimethylallyladenine + acceptor + H2O -> adenine + 3-methylbut-2-enal + reduced acceptor [Hordeum vulgare, Zea mays, Populus sp., Nicotiana tabacum, Arabidopsis thaliana, Oryza sativa, Physcomitrium patens, Selaginella moellendorffii]; trans-zeatin + acceptor + H2O -> ? [Zea mays, Arabidopsis thaliana]
Substrates and products: cis-zeatin + acceptor + H2O -> ? (preferred substrate of isozyme ZmCKX10) [Zea mays]; N6-(2-isopentenyl)adenine + acceptor + H2O -> ? (preferred substrate of isozyme AtCKX4) [Arabidopsis thaliana]; trans-zeatin + acceptor + H2O -> ? (preferred substrate of isozymes AtCKX4 and AtCKX1) [Arabidopsis thaliana]; trans-zeatin + acceptor + H2O -> ? (preferred substrate of isozymes ZmCKX1 and ZmCKX10) [Zea mays]
Cofactors: FAD [Hordeum vulgare, Zea mays, Arabidopsis thaliana]
Function: malfunction (overexpression of the AtCKX genes in tobacco leads to shoot senescence, an increase of the root meristem zone, and enhanced formation of lateral roots) [Arabidopsis thaliana]; malfunction (silencing of the HvCKX1 gene of barley cytokinin oxidase leads to a significant inhibition of cytokinin oxidase activity accompanied by an increase in productivity of this culture) [Hordeum vulgare]; physiological function (the enzyme catalyzes the irreversible degradation of cytokinin phytohormones that are extremely necessary for growth, development, and differentiation of plants. Cytokinin oxidase plays an important role in the regulation of levels of cytokinin hormones, the enzyme directly influences cytokinin-regulated physiological processes in plants) [Hordeum vulgare, Zea mays, Populus sp., Nicotiana tabacum, Arabidopsis thaliana, Oryza sativa, Physcomitrium patens, Selaginella moellendorffii]
Localisation: apoplast (isozyme AtCKX4) [Arabidopsis thaliana]; apoplast (isozymes OsCKX1 and OsCKX4) [Oryza sativa]; apoplast (isozymes ZmCKX1 and ZmCKX2) [Zea mays]; cytoplasm (isozyme AtCKX7) [Arabidopsis thaliana]; cytoplasm (isozyme OsCKX11) [Oryza sativa]; cytosol (isozyme ZmCKX10) [Zea mays]; vacuole (isozyme AtCKX1) [Arabidopsis thaliana]
Source tissue: kernel [Zea mays]; isozyme AtCKX1 is expressed in all plant organs [Arabidopsis thaliana]; isozyme ZmCKX1 in reproductive organs [Zea mays]; plant reproductive system (isozyme OsCKX11) [Oryza sativa]; root (isoyzme ZmCKX10) [Zea mays]; root (isozyme AtCKX4) [Arabidopsis thaliana]; root (isozyme OsCKX1) [Oryza sativa]; shoot (isozyme AtCKX4) [Arabidopsis thaliana]; shoot (isozyme OsCKX4) [Oryza sativa]; shoot (isozymes ZmCKX2 and ZmCKX10) [Zea mays]
Variants: overexpression of the AtCKX genes in tobacco leading to shoot senescence, an increase of the root meristem zone, and enhanced formation of lateral roots [Arabidopsis thaliana]; silencing of the OsCKX2 gene of rice cytokinin oxidase [Oryza sativa]
Names used: cytokinin oxidase [Hordeum vulgare, Zea mays, Populus sp., Nicotiana tabacum, Arabidopsis thaliana, Oryza sativa, Physcomitrium patens, Selaginella moellendorffii]; HvCKX1 [Hordeum vulgare]

Cueno, M.E.; Imai, K.; Ochiai, K.; Okamoto, T. Cytokinin dehydrogenase differentially regulates cytokinin and indirectly affects hydrogen peroxide accumulation in tomato leaf (2012), J. Plant Physiol., 169, 834-838.
Organisms: Solanum lycopersicum, Solanum lycopersicum Improved Pope
Function: malfunction (chlorotic leaves associated with a reduction in representative Ccytokinin levels and high H2O2 concentrations under drought, salt and iron-deficiency stresses of tomato plants.Chlorosis-inducing stresses (salt and iron-deficiency) induce lower chlorophyll levels as compared to drought stress and control, overview) [Solanum lycopersicum]; physiological function (cytokinin dehydrogenase catalyzes the irreversible degradation of cytokinins, that play a role in the regulation of hydrogen peroxide accumulation while H2O2 is involved in chlorophyll degradation. CKX differentially regulates representative cytokinin levels and indirectly influence H2O2 accumulation in tomato leaves.mechanism, overview. The CKX isoforms in the tomato leaf appear to have distinct roles in differentially regulating CK levels and indirectly influencing H2O2 accumulation) [Solanum lycopersicum]
Source tissue: leaf (35 kDa isozyme CKX35 in chlorotic leaves associated with a reduction in representative cytokinin levels and high H2O2 concentrations, and 37 kDa isozyme CKX37 in green leaves associated with representative CKs and H2O2 at normal levels) [Solanum lycopersicum]
Names used: CKX [Solanum lycopersicum]

Kowalska, M.; Galuszka, P.; Frebortova, J.; Sebela, M.; Beres, T.; Hluska, T.; Smehilova, M.; Bilyeu, K.D.; Frebort, I. Vacuolar and cytosolic cytokinin dehydrogenases of Arabidopsis thaliana: heterologous expression, purification and properties (2010), Phytochemistry, 71, 1970-1978.
Organisms: Arabidopsis thaliana
Protein: CKX1 (O22213), CKX3 (Q9LTS3) (isozyme AtCKX7; CKX1 (O22213): isozyme AtCKX1; CKX3 (Q9LTS3): isozyme AtCKX3)
Substrates and products: kinetin + 2,3-dimethoxy-5-methyl-1,4-benzoquinone + H2O -> ?; kinetin riboside + 2,3-dimethoxy-5-methyl-1,4-benzoquinone + H2O -> ?; acceptor and substrate specificity, overview. The enzyme catalyzes the irreversible cleavage of N6-side chains from cytokinins. CKXs also show low cytokinin oxidase activity, but molecular oxygen is a comparatively poor electron acceptor. Vacuolar AtCKX enzymes in certain conditions degrade N6-(2-isopentenyl)adenine di- and triphosphates two to 5times more effectively than its monophosphate; N6-(2-isopentenyl)adenine + 2,3-dimethoxy-5-methyl-1,4-benzoquinone + H2O -> adenine + 3-methylbut-2-enal + ?; N6-(2-isopentenyl)adenine 9-beta-D-glucoside + 3',5'-dimethoxy-4'-hydroxyacetophenone + H2O -> adenine 9-beta-D-glucoside + 3-methylbut-2-enal + ? (i.e. iP9G, best substrate for isozyme AtCKX1 at pH 5.0, 3',5'-dimethoxy-4-hydroxyacetophenone is the best acceptor); N6-(2-isopentenyl)adenine 9-beta-D-riboside + 2,3,5-triphenyl-tetrazolium chloride + H2O -> adenine 9-beta-D-riboside + 3-methylbut-2-enal + ?; N6-(2-isopentenyl)adenine 9-beta-D-riboside + 2,3-dimethoxy-5-methyl-1,4-benzoquinone + H2O -> adenine 9-beta-D-riboside + 3-methylbut-2-enal + ?; N6-(2-isopentenyl)adenine 9-beta-D-riboside + 3',5'-dimethoxy-4'-hydroxyacetophenone + H2O -> adenine 9-beta-D-riboside + 3-methylbut-2-enal + ?; N6-(2-isopentenyl)adenine 9-beta-D-riboside + ferricyanide + H2O -> adenine 9-beta-D-riboside + 3-methylbut-2-enal + ferrocyanide; N6-(2-isopentenyl)adenine 9-beta-D-riboside + ferricytochrome c + H2O -> adenine 9-beta-D-riboside + 3-methylbut-2-enal + ferrocytochrome c; N6-(2-isopentenyl)adenine 9-beta-D-riboside + NAD+ + H2O -> adenine 9-beta-D-riboside + 3-methylbut-2-enal + ?; N6-(2-isopentenyl)adenine 9-beta-D-riboside + O2 + H2O -> adenine 9-beta-D-riboside + 3-methylbut-2-enal + ?; N6-(2-isopentenyl)adenine 9-beta-D-riboside + oxidized 2,6-dichlorophenolindophenol + H2O -> adenine 9-beta-D-riboside + 3-methylbut-2-enal + reduced 2,6-dichlorophenolindophenol; N6-(2-isopentenyl)adenine 9-beta-D-riboside 5'-phosphate + 2,3-dimethoxy-5-methyl-1,4-benzoquinone + H2O -> adenine 9-beta-D-riboside 5'-phosphate + 3-methylbut-2-enal + ?; trans-zeatin + 2,3-dimethoxy-5-methyl-1,4-benzoquinone + H2O -> ?
Cofactors: flavin (flavoprotein)
Function: evolution (the CKX gene family of Arabidopsis thaliana comprises seven members)
Localisation: apoplast (secreted isozymes); cytosol (isozyme AtCKX7); vacuole (isozyme AtCKX1); vacuole (isozyme AtCKX3)
Subunits: x * 60000, SDS-PAGE, x * 57057, mass spectrometry; x * 92000, SDS-PAGE, x * 59720, sequence calculation, x * 58080, mass spectrometry; x * 97000, SDS-PAGE, x * 65050, sequence calculation, x * 64290, mass spectrometry
Molecular weight: 57057 Da (x * 60000, SDS-PAGE, x * 57057, mass spectrometry); 58080 Da (x * 92000, SDS-PAGE, x * 59720, sequence calculation, x * 58080, mass spectrometry); 59720 Da (x * 92000, SDS-PAGE, x * 59720, sequence calculation, x * 58080, mass spectrometry); 60000 Da (x * 60000, SDS-PAGE, x * 57057, mass spectrometry); 64290 Da (x * 97000, SDS-PAGE, x * 65050, sequence calculation, x * 64290, mass spectrometry); 65050 Da (x * 97000, SDS-PAGE, x * 65050, sequence calculation, x * 64290, mass spectrometry); 92000 Da (x * 92000, SDS-PAGE, x * 59720, sequence calculation, x * 58080, mass spectrometry); 97000 Da (x * 97000, SDS-PAGE, x * 65050, sequence calculation, x * 64290, mass spectrometry)
pH optimum: 5-7.5 (assay at)
Temperature optimum: 37 °C (assay at)
Cloning: expression of cytosolic isozyme AtCKX7 in Escherichia coli and intracellularly in Pichia pastoris; expression of vacuolar His-tagged isozyme AtCKX1 in Pichia pastoris; expression of vacuolar isozyme AtCKX3 in Pichia pastoris
Purification: recombinant vacuolar His-tagged isozyme AtCKX1 41.7fold from Pichia pastoris by ultrafiltration, hydrophobic interaction and hydroxyapatite chromatography, followed by nickel affinity chromatography and another step of hydrophobic interaction chromatography; recombinant vacuolar isozyme AtCKX3 18fold from Pichia pastoris by ultrafiltration, hydroxyapatite chromatography, nickel affinity chromatography, and anion exchange chromatography and another step of hydrophobic interaction chromatography
Names used: AtCKX3; CKX

Ma, X.; Feng, D.; Wang, H.; Li, X.; Kong, L. Cloning and expression analysis of wheat cytokinin oxidase/dehydrogenase gene TaCKX3 (2011), Plant Mol. Biol. Rep., 29, 98-105.
Organisms: Triticum aestivum, Triticum aestivum Yanyou 361
Protein: D3JAJ5 (CKX3; gene TaCKX3) [Triticum aestivum, Triticum aestivum Yanyou 361]
Cofactors: FAD (flavoenzyme) [Triticum aestivum]
Function: physiological function (cytokinin oxidase/dehydrogenase plays an important role in regulating plant growth and development) [Triticum aestivum]
Localisation: TaCKX3 has no signal peptide [Triticum aestivum]
Source tissue: embryo (germinating) [Triticum aestivum]
Subunits: x * 55700, about, sequence calculation [Triticum aestivum]
Molecular weight: 55700 Da (x * 55700, about, sequence calculation) [Triticum aestivum]
pI: 5.93 (sequence calculation) [Triticum aestivum]
Cloning: gene TaCKX3, DNA and amino acid sequence determination and analysis, phylogenetic tree [Triticum aestivum]
Names used: CKX [Triticum aestivum]; CKX3 [Triticum aestivum]; cytokinin oxidase/dehydrogenase [Triticum aestivum]